A biochemical reaction

[Equation]
1-Nitronaphthalene + NADPH + Oxygen + H+ <=> 1-Nitronaphthalene-5,6-oxide + NADP+ + H2O

[Compounds]
  H2O (C00001, H2O)
  NADPH (C00005, C21H30N7O17P3)
  NADP+ (C00006, C21H29N7O17P3)
  Oxygen (C00007, O2)
  H+ (C00080, H)
  1-Nitronaphthalene (C14040, C10H7NO2)
  1-Nitronaphthalene-5,6-oxide (C14800, C10H7NO3)

[Substrate-product pairs]
  NADPH / NADP+ (RC00001)
  1-Nitronaphthalene / 1-Nitronaphthalene-5,6-oxide (RC01445)

[Pathways]
  Metabolism of xenobiotics by cytochrome P450 (map00980)

The reaction described above: 1-nitronaphthalene,NADPH:oxygen oxidoreductase (RH-hydroxylating or -epoxidizing)
KEGG reaction R07022

[Enzymes]
  unspecific monooxygenase (EC 1.14.14.1)
  (EC 1.14.14.-)

[Orthologs]
  cytochrome P450 family 1 subfamily A1 (CYP1A1, K07408): human CYP1A1
  cytochrome P450 family 1 subfamily A2 (CYP1A2, K07409): human CYP1A2
  cytochrome P450 family 2 subfamily E1 (CYP2E1, K07415): human CYP2E1

[Comment]
  CYP1A1/2, CYP2E1
